Pathway figure: Stage-Related Alterations in Renal Cell Carcinoma
Paper: Stage-Related Alterations in Renal Cell Carcinoma – Comprehensive Quantitative Analysis by 2D-DIGE and Protein Network Analysis. Heike Junker, et al. PLoS One. 2011;6(7):e21867. PMC3131398, F4
Possible Homo sapiens genes, matched automatically to the figure's text: TUBA1B, TUBA8, ENO3, ENO2, TUBA4A, VIL1, TUBA3E, ENO4, ENO1, KRT2, TUBA1C, TUBA3C, ACTB, TUBA3D, TUBAL3, TUBA1A

Caption: Ingenuity Pathway Analysis was used to generate a network of direct connections between all identified proteins with altered expression. Grey filled boxes are the differentially expressed proteins. Most significant sub networks were shown in the figure. A Lipid Metabolism, Molecular Transport, Small Molecule Biochemistry. 24 proteins out of 36 proteins in the network were confirmed with this analysis B Cellular Assembly and Organization, Skeletal and Muscular System Development and Function, Tissue Morphology. 22 proteins out of 33 proteins in the network were confirmed with this analysis. C Cellular Movement, Hematopoiesis, Immune Cell Trafficking. 21 proteins out of 35 proteins in the network were confirmed with this analysis. D Genetic Disorder, Metabolic Disease, Embryonic Development. 21 proteins out of 34 proteins in the network were confirmed with this analysis. E Lipid Metabolism, Small Molecule Biochemistry, Cancer. 16 proteins out of 33 proteins in the network were confirmed with this analysis.
